Caption: Changes in the tricarboxylic acid cycle pathway of F. solani treated with PGA. Red and green represent up-regulated and down-regulated protein expression levels
Paper: Effect of potato glycoside alkaloids on mitochondria energy metabolism of Fusarium solani, the root rot pathogen of Lycium barbarum. Ruiyun Li, et al. Front Microbiol. 2024;15(NA). PMC11814155, F10
Pathway figure: Changes in the tricarboxylic acid cycle pathway of F
